Organism: Homo sapiens
Source: DisGeNet, disease

Members (4):
- GLRA1, GLRB, GPHN, SLC6A5

Category: Hereditary Hyperexplexia